Cofactors UbiquinoneMetabolism in Plasmodium falciparum
Subsystem of Plata2010_P_falciparum_iTH366 (BioModels MODEL1007060000), a genome-scale metabolic model of Plasmodium falciparum. It holds 10 reactions and 4 genes.

reaction | equation | compartment | EC | gene rule | PMID
chorismate_lyase | chorismate_C10H8O6 → 4 Hydroxybenzoate + Pyruvate_C3H3O3 | cytosol | 4.1.3.40 | - | -
HBZOPT_mt | 4 Hydroxybenzoate + all trans Octaprenyl diphosphate → 3 Octaprenyl 4 hydroxybenzoate + Diphosphate_HO7P2 | mitochondria | 4.1.1.- | PFF0370w | -
OPHBDC_mt | 3 Octaprenyl 4 hydroxybenzoate + H_H → 2 Octaprenylphenol + CO2_CO2 | mitochondria | - | - | -
OPHHX_mt | 2 Octaprenylphenol + 0.5 O2_O2 → 2 Octaprenyl 6 hydroxyphenol | mitochondria | - | - | -
3-demethylubiquinone-9_3-O-methyltransferase | 2 Octaprenyl 6 hydroxyphenol + S Adenosyl L methionine → 2 Octaprenyl 6 methoxyphenol + S Adenosyl L homocysteine + H_H | mitochondria | 2.1.1.64 | MAL7P1_130 | -
OMPHHX_mt | 2 Octaprenyl 6 methoxyphenol + 0.5 O2_O2 → 2 Octaprenyl 6 methoxy 1 4 benzoquinol | mitochondria | - | PF08_0068 | -
OMBZLM_mt | 2 Octaprenyl 6 methoxy 1 4 benzoquinol + S Adenosyl L methionine → 2 Octaprenyl 3 methyl 6 methoxy 1 4 benzoquinol + S Adenosyl L homocysteine + H_H | mitochondria | - | PFB0220w | -
OMMBLHX_mt | 2 Octaprenyl 3 methyl 6 methoxy 1 4 benzoquinol + 0.5 O2_O2 → 2 Octaprenyl 3 methyl 5 hydroxy 6 methoxy 1 4 benzoquinol | mitochondria | - | - | -
DMQMT_mt | 2 Octaprenyl 3 methyl 5 hydroxy 6 methoxy 1 4 benzoquinol + S Adenosyl L methionine → S Adenosyl L homocysteine + H_H + Ubiquinol 8 | mitochondria | - | MAL7P1_130 | -
OMMBLHX3_mt | 2 Octaprenyl 3 methyl 6 methoxy 1 4 benzoquinol + 2 ATP_C10H12N5O13P3 + 3 H2O_H2O + NAD+ → 2 Octaprenyl 3 methyl 5 hydroxy 6 methoxy 1 4 benzoquinol + 2 ADP_C10H12N5O10P2 + 3 H_H + Nicotinamide adenine dinucleotide reduced + 2 Phosphate_HO4P | mitochondria | - | - | -